Equation: 2-dehydro-D-gluconate + ATP = 6-phospho-2-dehydro-D-gluconate + ADP + H(+)
Left side:
- 2-dehydro-D-gluconate: CHEBI:16808; formula C6H9O7, charge -1; SMILES O=C([O-])C(=O)[C@@H](O)[C@H](O)[C@H](O)CO
- ATP [ATP(4−)]: CHEBI:30616; formula C10H12N5O13P3, charge -4; SMILES Nc1ncnc2c1ncn2[C@@H]1O[C@H](COP(=O)([O-])OP(=O)([O-])OP(=O)([O-])[O-])[C@@H](O)[C@H]1O
Right side:
- 6-phospho-2-dehydro-D-gluconate [6-phospho-2-dehydro-D-gluconate(3−)]: CHEBI:20750; formula C6H8O10P, charge -3; SMILES O=C([O-])C(=O)[C@@H](O)[C@H](O)[C@H](O)COP(=O)([O-])[O-]
- ADP [ADP(3−)]: CHEBI:456216; formula C10H12N5O10P2, charge -3; SMILES Nc1ncnc2c1ncn2[C@@H]1O[C@H](COP(=O)([O-])OP(=O)([O-])[O-])[C@@H](O)[C@H]1O
- H(+) [hydron]: CHEBI:15378; formula H, charge 1; SMILES [H+]
Reaction SMILES (left to right): O=C([O-])C(=O)[C@@H](O)[C@H](O)[C@H](O)CO.NC1=NC=NC2=C1N=CN2[C@@H]1O[C@H](COP(=O)([O-])OP(=O)([O-])OP(=O)([O-])[O-])[C@@H](O)[C@H]1O>>O=C([O-])C(=O)[C@@H](O)[C@H](O)[C@H](O)COP(=O)([O-])[O-].NC1=NC=NC2=C1N=CN2[C@@H]1O[C@H](COP(=O)([O-])OP(=O)([O-])[O-])[C@@H](O)[C@H]1O.[H+]
Status: approved, chemically balanced.

Literature: PMID:14068521

Enzyme classification: EC 2.7.1.13, dehydrogluconokinase
Gene Ontology function: GO:0047841 dehydrogluconokinase activity
Cross-references: MetaCyc DEHYDOGLUCONOKINASE-RXN; KEGG R02658
Rhea entry RHEA:10788.
